Reaction: O2 + 2-Methyl-p-cresol <-> H2O2 + 2-Methyl-4-hydroxybenzaldehyde (SABIO-RK)

Penicillium simplicissimum: vanillyl-alcohol oxidase (EC 1.1.3.38), VAOA (P56216). Source: Laboratory-evolved vanillyl-alcohol oxidase produces natural vanillin (PMID 15169773).
  - 2-Methyl-p-cresol + O2 => 2-Methyl-4-hydroxybenzaldehyde + H2O2; recombinant; pH 7.5, 25 °C; kcat 0.031 s^-1, Km(2-Methyl-p-cresol) 2.1e-05 M, concentration(unknown compound) 5e-08 to 1e-06 M
  - O2 + 2-Methyl-p-cresol => H2O2 + 2-Methyl-4-hydroxybenzaldehyde
  - O2 + 2-Methyl-p-cresol => 2-Methyl-4-hydroxybenzaldehyde + H2O2
  - 2-Methyl-p-cresol + O2 => H2O2 + 2-Methyl-4-hydroxybenzaldehyde
  - 2-Methyl-p-cresol + O2 => 2-Methyl-4-hydroxybenzaldehyde + H2O2; recombinant; pH 10, 25 °C; concentration(unknown compound) 5e-08 to 1e-06 M, kcat 0.002 s^-1